A compound

Properties:
* Formula: C5H13NO6PR

Reactions:
* 1-Alkyl-2-arachidonyl-sn-glycero-3-phosphocholine + this compound <=> 1-Alkyl-2-arachidonyl-sn-glycero-3-phosphoethanolamine + 1-Organyl-2-lyso-sn-glycero-3-phosphocholine (R04720, EC 2.3.1.147)
* 1-Radyl-2-acyl-sn-glycero-3-phosphocholine + this compound <=> 1-Alkyl-2-acylglycerophosphoethanolamine + 1-Organyl-2-lyso-sn-glycero-3-phosphocholine (R04721, EC 2.3.1.148)

Classification:
* Lipids > GP  Glycerophospholipids > GP02 Glycerophosphoethanolamines > GP0206 Monoalkylglycerophosphoethanolamines

Name of this compound: 1-Alkyl-2-lyso-sn-glycero-3-phosphoethanolamine
KEGG compound C05209
Also called: 1-Organyl-2-lyso-sn-glycero-3-phosphoethanolamine; 1-Radyl-2-lyso-sn-glycero-3-phosphoethanolamine

Comment:
* Generic compound in reaction hierarchy
* R = alkyl or acyl group

Cross-references:
* PubChem: 7614
